# C2a-C2b:*-C6a:C2y-C2c; C2y-C2c:O7x+*-*+X:C2a+C2x-C2b+C2b; O7x-O6a:C2y-*:C7x-C6a
KEGG reaction class RC01356 (atom-type changes at the reaction centre, the different atoms and the matched atoms)

## Substrate-product pairs
- 3-Chloro-cis,cis-muconate / Protoanemonin

## Reactions
- 3-Chloro-cis,cis-muconate <=> Protoanemonin + Hydrochloric acid + CO2 (R05390)
